An enzyme

[Reaction]
* 2-dehydro-3-deoxy-L-arabinonate = 2,5-dioxopentanoate + H2O

[Reactions in KEGG]
* 2-Dehydro-3-deoxy-L-arabinonate <=> 2,5-Dioxopentanoate + H2O (R02278)

[Substrates]
* 2-dehydro-3-deoxy-L-arabinonate

[Products]
* 2,5-dioxopentanoate; H2O

[Pathways]
* Ascorbate and aldarate metabolism (map00053)
* Metabolic pathways (map01100)

Name of this enzyme: 2-dehydro-3-deoxy-L-arabinonate dehydratase
EC 4.2.1.43
Class: Lyases > Carbon-oxygen lyases > Hydro-lyases
Systematic name: 2-dehydro-3-deoxy-L-arabinonate hydro-lyase (2,5-dioxopentanoate-forming)
Also called: 2-keto-3-deoxy-L-arabinonate dehydratase; 2-dehydro-3-deoxy-L-arabinonate hydro-lyase

[Orthologs]
* 2-keto-3-deoxy-L-arabinonate dehydratase (araD, K13876)

[History]
* EC 4.2.1.43 created 1972

[References]
* Stoolmiller AC and Abeles RH. Formation of alpha-ketoglutaric semialdehyde from L-2-keto-3-deoxyarabonic acid and isolation of L-2-keto-3-deoxyarabonate dehydratase from Pseudomonas saccharophila. J Biol Chem 241:5764-71 (1966) PMID:5954356
